Parageobacillus thermoglucosidasius NCIMB 11955 genome-scale model (BioModels BIOMD0000001084): 02000 - Passive transport
Organism: Parageobacillus thermoglucosidasius
70 reactions and 70 genes.

reaction | equation | compartment | EC | gene rule | PMID
NH4t: Transport of metabolite nh4_e | Ammonium [extracellular space] <=> Ammonium [cytosol] | several | - | RTMO05956 | -
H2Ot: Transport of metabolite oh1_e | C00001 [extracellular space] <=> Water [cytosol] | several | - | RTMO05959 | -
O2t: Transport of metabolite o2_e | C00007 [extracellular space] <=> Oxygen [cytosol] | several | - | RTMO05960 | -
CO2t: Transport of metabolite co2_e | CO2 [cytosol] <=> C00011 [extracellular space] | several | - | RTMO05961 | -
THMt: Transport of metabolite thm_e | Water [cytosol] + ATP [cytosol] + Thiamin [extracellular space] => Thiamin [cytosol] + H+ [cytosol] + ADP [cytosol] + Orthophosphate [cytosol] | several | - | RTMO05962 | -
COBALT2tabc: Transport of metabolite cobalt2_e | Water [cytosol] + ATP [cytosol] + C00080 [extracellular space] => Cobalt [cytosol] + H+ [cytosol] + ADP [cytosol] + Orthophosphate [cytosol] | several | - | RTMO05963 | -
ETOHt: Transport of metabolite etoh_e | Ethanol [cytosol] <=> C00080 [extracellular space] | several | - | RTMO05964 | -
ACt: Transport of metabolite ac_e | Acetate [cytosol] <=> Acetate [extracellular space] | several | - | RTMO05965 | -
LAC__Dt: Transport of metabolite lac__D_e | (R)-Lactate [cytosol] + H+ [cytosol] <=> Proton [extracellular space] + C00080 [extracellular space] | several | - | RTMO05966 | -
SUCCt: Transport of metabolite succ_e | Succinate [cytosol] + H+ [cytosol] <=> Proton [extracellular space] + C00080 [extracellular space] | several | - | RTMO05967 | -
LAC__Lt: Transport of metabolite lac__L_e | (S)-Lactate [cytosol] + H+ [cytosol] <=> Proton [extracellular space] + C00080 [extracellular space] | several | - | RTMO05968 | -
CLt: Transport of metabolite cl_e | Chloride [extracellular space] => Chloride [cytosol] | several | - | RTMO05998 | -
PYDX5Pt: Transport of metabolite pydx5p_e | Pyridoxal phosphate [cytosol] => Pyridoxal phosphate [extracellular space] | several | - | RTMO05999 | -
GTHRDt: Transport of metabolite gthrd_e | C00080 [extracellular space] => Reduced glutathione [cytosol] | several | - | RTMO06000 | -
BIOMASSt: Transport of metabolite Biomass_e | 1-(5'-Phosphoribosyl)-5-formamido-4-imidazolecarboxamide [cytosol] => Biomass [extracellular space] | several | - | RTMO06001 | -
THMTPt: Transport of metabolite thmtp_e | Thiamin triphosphate [cytosol] <=> C00080 [extracellular space] | several | - | RTMO06002 | -
GLYCt: Transport of Glycerol, passive | Glycerol [extracellular space] <=> Glycerol [cytosol] | several | - | RTMO06011 | -
RMNt: Transport of L-rhamnose passively | Proton [extracellular space] + L-rhamnose [extracellular space] => H+ [cytosol] + L-rhamnose [cytosol] | several | - | RTMO06022 | -
MELIBt: Transport of Melibiose via passive transport | Proton [extracellular space] + Melibiose [extracellular space] => melibiose [cytosol] + H+ [cytosol] | several | - | RTMO06026 | -
GTBIt: Transport of gentiobiose | Gentiobiose [extracellular space] <=> Gentiobiose [cytosol] | several | - | RTMO06027 | -
TURAt: Turanose transport | D-Turanose [extracellular space] => D-Turanose [cytosol] | several | - | RTMO06029 | -
KDG2t: Transport of 2-Keto-D-gluconic acid passively | 2-Keto-D-gluconic acid [extracellular space] => 2-Keto-D-gluconic acid [cytosol] | several | - | RTMO06031 | -
DGLCN5t: Transport of 5-Dehydro-D-gluconate passively | 5-Dehydro-D-gluconate [extracellular space] => 5-Dehydro-D-gluconate [cytosol] | several | - | RTMO06033 | -
MDGPt: Transport of Methyl D-glucopyranoside passively | Methyl D-glucopyranoside [extracellular space] => Methyl D-glucopyranoside [cytosol] | several | - | RTMO06035 | -
AMYt: Transport of Amylose | Amylose [extracellular space] => Amylose [cytosol] | several | - | RTMO06041 | -
PYRt: Pyruvate transport in via proton symport | Proton [extracellular space] + Pyruvate [extracellular space] <=> Pyruvate [cytosol] + H+ [cytosol] | several | - | RTMO06042 | -
FORt: Formate transport in via proton symport | Proton [extracellular space] + Formate [extracellular space] <=> Formate [cytosol] + H+ [cytosol] | several | - | RTMO06043 | -
PIt: Transport of phosphate | Proton [extracellular space] + Phosphate [extracellular space] <=> H+ [cytosol] + Orthophosphate [cytosol] | several | - | RTMO06044 | -
SO4t: Sulfate transport via proton symport | Proton [extracellular space] + Sulfate [extracellular space] => H+ [cytosol] + Sulfate [cytosol] | several | - | RTMO06055 | -
MG2t: Magnesium transport via channel | Magnesium [cytosol] <=> Magnesium [extracellular space] | several | - | RTMO06060 | -
CA2t: Transport of calcium via antiport | Proton [extracellular space] + Calcium [cytosol] <=> H+ [cytosol] + Calcium [extracellular space] | several | 3.6.3.8 | RTMO06061 | -
MERCPLACt: Transport of 3-Mercaptolactate | Proton [extracellular space] + 3-Mercaptolactate [extracellular space] <=> 3-Mercaptolactate [cytosol] + H+ [cytosol] | several | - | RTMO06071 | -
BUTt: Transport of butanoate | Proton [extracellular space] + Butanoate [extracellular space] <=> Butanoic acid [cytosol] + H+ [cytosol] | several | - | RTMO06072 | -
EPMt: Transport of Epimellibiose via proton symport | Proton [extracellular space] + Epimelibiose [extracellular space] <=> Epimelibiose [cytosol] + H+ [cytosol] | several | - | RTMO06076 | -
MESELt: Transport of Methaneselenol | Proton [extracellular space] + Methaneselenol [extracellular space] <=> Methaneselenol [cytosol] + H+ [cytosol] | several | - | RTMO06077 | -
METHYLSEACt: Transport of Methylselenic acid | Proton [extracellular space] + Methylselenic acid [extracellular space] <=> Methylselenic acid [cytosol] + H+ [cytosol] | several | - | RTMO06078 | -
VALt: Transport of L-Valine | L-Valine [cytosol] + H+ [cytosol] <=> Proton [extracellular space] + L-Valine [extracellular space] | several | - | RTMO06087 | -
LEUt: Transport of L-Leucine | L-Leucine [cytosol] + H+ [cytosol] <=> Proton [extracellular space] + L-Leucine [extracellular space] | several | - | RTMO06090 | -
SERt: Transport of L-Serine | L-Serine [cytosol] + H+ [cytosol] <=> Proton [extracellular space] + L-Serine [extracellular space] | several | - | RTMO06094 | -
CYSt: Transport of L-Cysteine | L-Cysteine [cytosol] => L-Cysteine [extracellular space] | several | - | RTMO06104 | -
METt2: Transport of L-Methionine | L-Methionine [cytosol] + H+ [cytosol] => Proton [extracellular space] + L-Methionine [extracellular space] | several | - | RTMO06106 | -
LYSt: Transport of L-Lysine | L-Lysine [cytosol] + Proton [extracellular space] => H+ [cytosol] + L-Lysine [extracellular space] | several | - | RTMO06107 | -
HISt: Transport of L-Histidine | L-Histidine [cytosol] + H+ [cytosol] <=> Proton [extracellular space] + L-Histidine [extracellular space] | several | - | RTMO06112 | -
GLUt: Transport of L-Glutamate | L-Glutamate [cytosol] + H+ [cytosol] <=> Proton [extracellular space] + L-Glutamate [extracellular space] | several | - | RTMO06118 | -
ASNt: Transport of L-Asparagine | L-Asparagine [cytosol] + H+ [cytosol] <=> Proton [extracellular space] + L-Asparagine [extracellular space] | several | - | RTMO06119 | -
GLNt: Transport of L-Glutamine | L-Glutamine [cytosol] => L-Glutamine [extracellular space] | several | - | RTMO06121 | -
PROt: Transport of L-Proline | L-Proline [cytosol] + H+ [cytosol] <=> Proton [extracellular space] + L-Proline [extracellular space] | several | - | RTMO06122 | -
GLYBt: Glycine betaine transport via proton antiport | Proton [extracellular space] + Glycine betaine [cytosol] => H+ [cytosol] + Glycine betaine [extracellular space] | several | - | RTMO06157 | -
NO3t: Transport of NO3 via Proton symport | Proton [extracellular space] + Nitrate [extracellular space] => Nitrate [cytosol] + H+ [cytosol] | several | - | RTMO06160 | -
NO2t: Transport of NO2 via Proton symport | Proton [extracellular space] + Nitrite [extracellular space] => H+ [cytosol] + Nitrite [cytosol] | several | - | RTMO06162 | -
Kt: Potassium transport via antiport | Proton [extracellular space] + Potassium [cytosol] => H+ [cytosol] + Potassium [extracellular space] | several | - | RTMO06050 | -
Kt2: Potassium transport via uniport (facilitated diffusion) | Potassium [extracellular space] <=> Potassium [cytosol] | several | - | RTMO06051 | -
GLYt: Transport of Glycine | Proton [extracellular space] + Glycine [extracellular space] => Glycine [cytosol] + H+ [cytosol] | several | - | RTMO06083 | -
GLYt2: Transport of Glycine | Glycine [cytosol] => Glycine [extracellular space] | several | - | RTMO06084 | -
ALAt2: Transport of L-Alanine | L-Alanine [cytosol] => L-Alanine [extracellular space] | several | - | RTMO06085 | -
ALAt: Transport of L-Alanine | Proton [extracellular space] + L-Alanine [extracellular space] => L-Alanine [cytosol] + H+ [cytosol] | several | - | RTMO06086 | -
ILEt: Transport of L-Isoleucine | L-Isoleucine [cytosol] + Proton [extracellular space] => H+ [cytosol] + L-Isoleucine [extracellular space] | several | - | RTMO06091 | -
ILEt2: Transport of L-Isoleucine | Proton [extracellular space] + L-Isoleucine [extracellular space] => L-Isoleucine [cytosol] + H+ [cytosol] | several | - | RTMO06093 | -
THRt: Transport of L-Threonine | L-Threonine [cytosol] + Proton [extracellular space] => H+ [cytosol] + L-Threonine [extracellular space] | several | - | RTMO06095 | -
THRt2: Transport of L-Threonine | Proton [extracellular space] + L-Threonine [extracellular space] => L-Threonine [cytosol] + H+ [cytosol] | several | - | RTMO06096 | -
PHEt: Transport of L-Phenylalanine | L-Phenylalanine [cytosol] => L-Phenylalanine [extracellular space] | several | - | RTMO06097 | -
PHEt2: Transport of L-Phenylalanine | Proton [extracellular space] + L-Phenylalanine [extracellular space] => L-Phenylalanine [cytosol] + H+ [cytosol] | several | - | RTMO06098 | -
TYRt: Transport of L-Tyrosine | L-Tyrosine [cytosol] => L-Tyrosine [extracellular space] | several | - | RTMO06099 | -
TYRt2: Transport of L-Tyrosine | Proton [extracellular space] + L-Tyrosine [extracellular space] => H+ [cytosol] + L-Tyrosine [cytosol] | several | - | RTMO06100 | -
TRPt: Transport of L-Tryptophan | Proton [extracellular space] + L-Tryptophan [extracellular space] => L-Tryptophan [cytosol] + H+ [cytosol] | several | - | RTMO06101 | -
TRPt2: Transport of L-Tryptophan | L-Tryptophan [cytosol] => L-Tryptophan [extracellular space] | several | - | RTMO06102 | -
ARGt: Transport of L-Arginine | Proton [extracellular space] + L-Arginine [extracellular space] => L-Arginine [cytosol] + H+ [cytosol] | several | - | RTMO06110 | -
ARGt2: Transport of L-Arginine | L-Arginine [cytosol] + Proton [extracellular space] => H+ [cytosol] + L-Arginine [extracellular space] | several | - | RTMO06111 | -
ASPt: Transport of L-Aspartate | Proton [extracellular space] + L-Aspartate [extracellular space] => L-Aspartate [cytosol] + H+ [cytosol] | several | - | RTMO06115 | -
ASPt2: Transport of L-Aspartate | L-Aspartate [cytosol] => L-Aspartate [extracellular space] | several | - | RTMO06116 | -

Genes: RTMO05956, RTMO05959, RTMO05960, RTMO05961, RTMO05962, RTMO05963, RTMO05964, RTMO05965, RTMO05966, RTMO05967, RTMO05968, RTMO05998, RTMO05999, RTMO06000, RTMO06001, RTMO06002, RTMO06011, RTMO06022, RTMO06026, RTMO06027, RTMO06029, RTMO06031, RTMO06033, RTMO06035, RTMO06041, RTMO06042, RTMO06043, RTMO06044, RTMO06050, RTMO06051, RTMO06055, RTMO06060, RTMO06061, RTMO06071, RTMO06072, RTMO06076, RTMO06077, RTMO06078, RTMO06083, RTMO06084, RTMO06085, RTMO06086, RTMO06087, RTMO06090, RTMO06091, RTMO06093, RTMO06094, RTMO06095, RTMO06096, RTMO06097, RTMO06098, RTMO06099, RTMO06100, RTMO06101, RTMO06102, RTMO06104, RTMO06106, RTMO06107, RTMO06110, RTMO06111, RTMO06112, RTMO06115, RTMO06116, RTMO06118, RTMO06119, RTMO06121, RTMO06122, RTMO06157, RTMO06160, RTMO06162